EC 1.1.1.410: D-erythronate 2-dehydrogenase (BRENDA)
Reaction: D-erythronate + NAD+ = 2-dehydro-D-erythronate + NADH + H+
Class: Oxidoreductases > Acting on the CH-OH group of donors > With NAD+ or NADP+ as acceptor
Synonyms: D-erythronate 2-dehydrogenase, denD
MetaCyc pathways: D-erythronate degradation II

Protein:
- denD (Q0KBD2); Cupriavidus necator, Cupriavidus necator DSM 428 [Zhang 2016]

Substrates and products:
- D-erythronate + NAD+ -> 2-dehydro-D-erythronate + NADH + H+; Cupriavidus necator, Cupriavidus necator DSM 428 [Zhang 2016]
- D-erythronate + NADP+ -> 2-dehydro-D-erythronate + NADPH + H+; Cupriavidus necator, Cupriavidus necator DSM 428 [Zhang 2016]

Cofactors:
- NAD+ (NAD+ is preferred over NADP+); Cupriavidus necator [Zhang 2016]
- NADP+ (NAD+ is preferred over NADP+); Cupriavidus necator [Zhang 2016]

KM:
- 0.59 mM for D-erythronate (cosubstrate NAD+, pH 8.0, 25°C); Cupriavidus necator [Zhang 2016]
- 2.4 mM for D-erythronate (cosubstrate NADP+, pH 8.0, 25°C); Cupriavidus necator [Zhang 2016]

kcat:
- 19 s-1 for D-erythronate (cosubstrate NAD+, pH 8.0, 25°C); Cupriavidus necator [Zhang 2016]
- 3 s-1 for D-erythronate (cosubstrate NADP+, pH 8.0, 25°C); Cupriavidus necator [Zhang 2016]

kcat/KM:
- 1.2 mM-1 s-1 for D-erythronate (cosubstrate NADP+, pH 8.0, 25°C); Cupriavidus necator [Zhang 2016]
- 33 mM-1 s-1 for D-erythronate (cosubstrate NAD+, pH 8.0, 25°C); Cupriavidus necator [Zhang 2016]

Names used:
- D-erythronate 2-dehydrogenase; Cupriavidus necator [Zhang 2016]
- denD; Cupriavidus necator [Zhang 2016]

References:
[Zhang 2016] Zhang, X.; Carter, M.; Vetting, M.; Francisco, B.; Zhao, S.; Al-Obaidi, N.; Solbiati, J.; Thiaville, J.; Crecy-Lagard, V.; Jacobson, M.; Almo, S.; Gerlt, J. Assignment of function to a domain of unknown function: DUF1537 is a new kinase family in catabolic pathways for acid sugars (2016), Proc. Natl. Acad. Sci. USA, 113, E4161-E4169.